Long-chain fatty acid transport protein 6 (gene SLC27A6, UniProt Q9Y2P4, HMDBP02868, locus 5q23.3); also called FATP-6, Fatty acid transport protein 6, Fatty-acid-coenzyme A ligase, very long-chain 2, Solute carrier family 27 member 6, VLCSH1, Very long-chain acyl-CoA synthetase homolog 1, hVLCS-H1

Organism: Homo sapiens
Type: enzyme
EC: 6.2.1.15, 6.2.1.3, 6.2.1.-
Location: Cell membrane; Membrane; Multi-pass membrane protein (Potential); sarcolemma
General function: Involved in catalytic activity
Specific function: Involved in translocation of long-chain fatty acids (LFCA) across the plasma membrane. Thought to function as the predominant fatty acid protein transporter in heart
Domains: AMP-binding (PF00501)

Associated metabolites:
Tridecanoic acid; Myristic acid; Palmitic acid; Heptadecanoyl CoA; Stearic acid; Arachidonic acid; Arachidic acid; Heptadecanoic acid; Pentadecanoic acid

Gene Ontology:
Function: catalytic activity
Process: metabolic process

References:
PMID 15489334, PMID 17974005, PMID 12556534